Relations of Homo sapiens SMG6 in Comparative Toxicogenomics Database, through Pathway Commons
Gene-to-gene relations here were derived automatically, often by joining two papers through a shared chemical. They need not mean that one gene acts on the other.

SMG6 is affected by Aflatoxin B2 alpha [PMID 30157460]; CGP 52608 [PMID 28238834]; Delta(9)-tetrahydrocannabinol [PMID 29691375]; FR900359 [PMID 37730182]; Lactic Acid [PMID 30851411]; Vitamin E [PMID 19244175]; aflatoxin B1 [PMID 27153756, 30157460]; all-trans-retinoic acid [PMID 23724009]; amiodarone [PMID 19774075]; aristolochic acid A [PMID 33212167]; benzo[a]pyrene [PMID 20064835, 21715664]; bisphenol A [PMID 31601247]; cisplatin [PMID 27392435]; coumarin [PMID 35688186]; dicrotophos [PMID 28302478]; doxorubicin [PMID 29803840]; fulvestrant [PMID 31601247]; ivermectin [PMID 32959892]; polychlorobiphenyl [PMID 21334430]; valproic acid [PMID 29154799].
SMG6 is in a complex with RORA.